Malonyl-CoA biosynthesis in Cyanidium caldarium (Red alga)

Class: Lipid metabolism

Sub-pathway: malonyl-CoA from acetyl-CoA
Step 1 of 1: Acetyl-coenzyme A carboxylase carboxyl transferase subunit alpha, gene accA, UniProt O19903, EC 2.1.3.15
  N(6)-carboxybiotinyl-L-lysyl-[protein] + acetyl-CoA = N(6)-biotinyl-L-lysyl-[protein] + malonyl-CoA [RHEA:54728]
  Location: Plastid, chloroplast
  Function: Component of the acetyl coenzyme A carboxylase (ACC) complex. First, biotin carboxylase catalyzes the carboxylation of biotin on its carrier protein (BCCP) and then the CO(2) group is transferred by the carboxyltransferase to acetyl-CoA to form malonyl-CoA.
  Evidence for the pathway: by sequence model
Step 1 of 1: Acetyl-coenzyme A carboxylase carboxyl transferase subunit beta, chloroplastic, gene accD, UniProt Q9TLW3, EC 2.1.3.15
  N(6)-carboxybiotinyl-L-lysyl-[protein] + acetyl-CoA = N(6)-biotinyl-L-lysyl-[protein] + malonyl-CoA [RHEA:54728]
  Cofactors: Zn(2+)
  Location: Plastid, chloroplast stroma
  Function: Component of the acetyl coenzyme A carboxylase (ACC) complex. Biotin carboxylase (BC) catalyzes the carboxylation of biotin on its carrier protein (BCCP) and then the CO(2) group is transferred by the transcarboxylase to acetyl-CoA to form malonyl-CoA.
  Evidence for the pathway: by sequence model
